A mathematical model

Component c
  values: c = 0 molar
  d(c)/dtime = L0 / (kr / kf) * r + 2 * ku / kr * c2 - (c + 2 * R0 / (kr / kc) * c^2)
Component c2
  values: c2 = 0 molar
  d(c2)/dtime = R0 / (kr / kc) * c^2 + kc_minus / kr * c_star - (ku / kr * c + kc_plus / kr * c2)
Component c_star
  values: c_star = 0 molar
  d(c_star)/dtime = kc_plus / kr * c2 + kr_1 / kr * A1_T / R0 * c_star_a1 + kr_12 / kr * A2_T / R0 * e0_star - (kc_minus / kr * c_star + kf_1 * A1_T / kr * c_star * a1 + kf_12 * A1_T / kr * c_star * a1a2)
Component c_star_a1
  values: c_star_a1 = 0 molar
  d(c_star_a1)/dtime = kf_1 * R0 / kr * c_star * a1 + kr_2 / kr * A2_T / A1_T * e0_star + kcat_x / kr * E4_T / A1_T * e0_star_e4_star - (kr_1 / kr * c_star_a1 + kf_2 * A2_T / kr * c_star_a1 * a2)
Component e0_star
  values: e0_star = 0 molar
  d(e0_star)/dtime = kf_2 * A1_T / kr * c_star_a1 * a2 + kf_12 * A1_T / kr * c_star * a1a2 + (k1_minus + kcat_1) / kr * E1_T / A2_T * e1_e0_star + kx_minus / kr * E4_T / A2_T * e0_star_e4_star - (kr_2 / kr * e0_star + kr_12 / kr * e0_star + k1_plus * E1_T / kr * e0_star * e1 + kx_plus * E4_T / kr * e0_star * e4_star)
Component a1a2
  values: a1a2 = 0 molar
  d(a1a2)/dtime = kr_12 / kr * A2_T / A1_T * e0_star + kc_12 * A2_T / kr * a1 * a2 - (kd_12 / kr * a1a2 + kf_12 * R0 / kr * c_star * a1a2)
Component r
  r = 1 - (c + 2 * (c2 + c_star + A1_T / R0 * c_star_a1 + A2_T / R0 * e0_star + E4_T / R0 * e0_star_e4_star + E1_T / R0 * e1_e0_star))
Component a1
  a1 = 1 - (c_star_a1 + a1a2 + A2_T / A1_T * e0_star + E4_T / A1_T * e0_star_e4_star + E1_T / A1_T * e1_e0_star)
Component a2
  a2 = 1 - (A1_T / A2_T * a1a2 + e0_star + E4_T / A2_T * e0_star_e4_star + E1_T / A2_T * e1_e0_star + a2_minus)
Component a2_minus
  values: a2_minus = 0 molar
  d(a2_minus)/dtime = kcat_x / kr * E4_T / A2_T * e0_star_e4_star
Component e1_star_p1
  values: e1_star_p1 = 0 molar
  d(e1_star_p1)/dtime = kP1_plus * E1_T / kr * e1_star * p1 - (kP1_minus / kr + kcat_P1 / kr) * e1_star_p1
Component e2_star_p2
  values: e2_star_p2 = 0 molar
  d(e2_star_p2)/dtime = kP2_plus * E2_T / kr * e2_star * p2 - (kP2_minus / kr + kcat_P2 / kr) * e2_star_p2
Component e3_star_p3
  values: e3_star_p3 = 0 molar
  d(e3_star_p3)/dtime = kP3_plus * E3_T / kr * e3_star * p3 - (kP3_minus / kr + kcat_P3 / kr) * e3_star_p3
Component e4_star_p4
  values: e4_star_p4 = 0 molar
  d(e4_star_p4)/dtime = kP4_plus * E4_T / kr * e4_star * p4 - (kP4_minus / kr + kcat_P4 / kr) * e4_star_p4
Component e5_star_p5
  values: e5_star_p5 = 0 molar
  d(e5_star_p5)/dtime = kP5_plus * E5_T / kr * e5_star * p5 - (kP5_minus / kr + kcat_P5 / kr) * e5_star_p5
Component e1_e0_star
  values: e1_e0_star = 0 molar
  d(e1_e0_star)/dtime = k1_plus * A2_T / kr * e1 * e0_star - (k1_minus / kr + kcat_1 / kr) * e1_e0_star
Component e2_e1_star
  values: e2_e1_star = 0 molar
  d(e2_e1_star)/dtime = k2_plus * E1_T / kr * e2 * e1_star - (k2_minus / kr + kcat_2 / kr) * e2_e1_star
Component e3_e2_star
  values: e3_e2_star = 0 molar
  d(e3_e2_star)/dtime = k3_plus * E2_T / kr * e3 * e2_star - (k3_minus / kr + kcat_3 / kr) * e3_e2_star
Component e4_e3_star
  values: e4_e3_star = 0 molar
  d(e4_e3_star)/dtime = k4_plus * E3_T / kr * e4 * e3_star - (k4_minus / kr + kcat_4 / kr) * e4_e3_star
Component e5_e4_star
  values: e5_e4_star = 0 molar
  d(e5_e4_star)/dtime = k5_plus * E4_T / kr * e5 * e4_star - (k5_minus / kr + kcat_5 / kr) * e5_e4_star
Component e2_star_e4_star
  values: e2_star_e4_star = 0 molar
  d(e2_star_e4_star)/dtime = kz_plus * E2_T / kr * e4_star * e2_star - (kz_minus / kr + kcat_z / kr) * e2_star_e4_star
Component e0_star_e4_star
  values: e0_star_e4_star = 0 molar
  d(e0_star_e4_star)/dtime = kx_plus * A2_T / kr * e4_star * e0_star - (kx_minus / kr + kcat_x / kr) * e0_star_e4_star
Component e2_minus
  values: e2_minus = 0 molar
  d(e2_minus)/dtime = kcat_z / kr * E4_T / E2_T * e2_star_e4_star
Component e1_star
  values: e1_star = 0 molar
  d(e1_star)/dtime = kcat_1 / kr * e1_e0_star + (k2_minus + kcat_2) / kr * E2_T / E1_T * e2_e1_star + kP1_minus / kr * P1_T / E1_T * e1_star_p1 - (k2_plus * E2_T / kr * e1_star * e2 + kP1_plus * P1_T / kr * e1_star * p1)
Component e3_star
  values: e3_star = 0 molar
  d(e3_star)/dtime = kcat_3 / kr * e3_e2_star + (k4_minus + kcat_4) / kr * E4_T / E3_T * e4_e3_star + kP3_minus / kr * P3_T / E3_T * e3_star_p3 - (k4_plus * E4_T / kr * e3_star * e4 + kP3_plus * P3_T / kr * e3_star * p3)
Component e5_star
  values: e5_star = 0 molar
  d(e5_star)/dtime = kcat_5 / kr * e5_e4_star + kP5_minus / kr * P5_T / E5_T * e5_star_p5 - kP5_plus * P5_T / kr * e5_star * p5
Component e2_star
  values: e2_star = 0 molar
  d(e2_star)/dtime = kcat_2 / kr * e2_e1_star + (k3_minus + kcat_3) / kr * E3_T / E2_T * e3_e2_star + kP2_minus / kr * P2_T / E2_T * e2_star_p2 + kz_minus / kr * E4_T / E2_T * e2_star_e4_star - (k3_plus * E3_T / kr * e2_star * e3 + kP2_plus * P2_T / kr * e2_star * p2 + kz_plus * E4_T / kr * e2_star * e4_star)
Component e4_star
  values: e4_star = 0 molar
  d(e4_star)/dtime = kcat_4 / kr * e4_e3_star + (k5_minus + kcat_5) / kr * E5_T / E4_T * e5_e4_star + kP4_minus / kr * P4_T / E4_T * e4_star_p4 + (kx_minus / kr + kcat_x / kr) * e0_star_e4_star + (kz_minus / kr + kcat_z / kr) * e2_star_e4_star - (k5_plus * E5_T / kr * e4_star * e5 + kP4_plus * P4_T / kr * e4_star * p4 + kx_plus * A2_T / kr * e0_star * e4_star + kz_plus * E2_T / kr * e2_star * e4_star)
Component p1
  values: p1 = 5000 molar
  p1 = 1 - e1_star_p1
Component p2
  values: p2 = 5000 molar
  p2 = 1 - e2_star_p2
Component p3
  values: p3 = 5000 molar
  p3 = 1 - e3_star_p3
Component p4
  values: p4 = 5000 molar
  p4 = 1 - e4_star_p4
Component p5
  values: p5 = 5000 molar
  p5 = 1 - e5_star_p5
Component e1
  e1 = 1 - (e1_e0_star + e1_star + E2_T / E1_T * e2_e1_star + P1_T / E1_T * e1_star_p1)
Component e3
  e3 = 1 - (e3_e2_star + e3_star + E4_T / E3_T * e4_e3_star + P3_T / E3_T * e3_star_p3)
Component e5
  e5 = 1 - (e5_e4_star + e5_star + P5_T / E5_T * e5_star_p5)
Component e2
  e2 = 1 - (e3_e2_star + e3_star + E3_T / E2_T * e3_e2_star + E4_T / E2_T * e2_star_e4_star + P2_T / E2_T * e2_star_p2)
Component e4
  e4 = 1 - (e4_e3_star + e4_star + E5_T / E4_T * e5_e4_star + P4_T / E4_T * e4_star_p4 + e0_star_e4_star + e2_star_e4_star)
Component model_parameters
  values: R0 = 100000 number per cell, A1_T = 10000 number per cell, A2_T = 10000 number per cell, E1_T = 10000 number per cell, E2_T = 10000 number per cell, E3_T = 10000 number per cell, E4_T = 10000 number per cell, E5_T = 10000 number per cell, P1_T = 5000 number per cell, P2_T = 5000 number per cell, P3_T = 5000 number per cell, P4_T = 5000 number per cell, P5_T = 5000 number per cell, kf = 1e+07 second order rate constant, kr = 0.3 first order rate constant, kc = 6e+07 second order rate constant, ku = 60 first order rate constant, kc_plus = 50 first order rate constant, kc_minus = 5 first order rate constant, kf_1 = 3e+08 second order rate constant, kf_2 = 3e+08 second order rate constant, kf_12 = 3e+08 second order rate constant, kc_12 = 3e+08 second order rate constant, k1_plus = 6e+08 second order rate constant, kP1_plus = 6e+08 second order rate constant, k2_plus = 6e+08 second order rate constant, kP2_plus = 6e+08 second order rate constant, k3_plus = 6e+08 second order rate constant, kP3_plus = 6e+08 second order rate constant, k4_plus = 6e+08 second order rate constant, kP4_plus = 6e+08 second order rate constant, k5_plus = 6e+08 second order rate constant, kP5_plus = 6e+08 second order rate constant, kx_plus = 6e+08 second order rate constant, kz_plus = 6e+08 second order rate constant, k1_minus = 30 first order rate constant, kP1_minus = 30 first order rate constant, k2_minus = 30 first order rate constant, kP2_minus = 30 first order rate constant, k3_minus = 30 first order rate constant, kP3_minus = 30 first order rate constant, k4_minus = 30 first order rate constant, kP4_minus = 30 first order rate constant, k5_minus = 30 first order rate constant, kP5_minus = 30 first order rate constant, kx_minus = 30 first order rate constant, kz_minus = 30 first order rate constant, kcat_1 = 6 first order rate constant, kcat_2 = 6 first order rate constant, kcat_3 = 6 first order rate constant, kcat_4 = 6 first order rate constant, kcat_5 = 6 first order rate constant, kcat_P1 = 6 first order rate constant, kcat_P2 = 6 first order rate constant, kcat_P3 = 6 first order rate constant, kcat_P4 = 6 first order rate constant, kcat_P5 = 6 first order rate constant, kcat_x = 6 first order rate constant, kcat_z = 6 first order rate constant
  L0 = kr / kf
  kr_1 = kf_1 * 1e-07
  kr_2 = kf_2 * 1e-07
  kr_12 = kf_12 * 1e-07
  kd_12 = kc_12 * 1e-07

This is Feedback Effects On Signal Dynamics In A Mitogen-Activated Protein Kinase (MAPK) Cascade (CellML model, repository NSR-Physiome/JSim).

Publication: PMID 11312698

This model has been recoded in CellML without the use of the reaction element. The parameters and differential equations described in the original publication were used. This CellML model is known to read in both COR and PCEnv although currently it is unable to recreate the published results from the original model.
ValidateCellML detects widespread unit inconsistency within this model.
In 2001, Anand Asthagiri and Douglas Lauffenburger published a mathematical model which examined the mechanisms that govern MAPK pathway dynamics (see the figure below). Their model builds upon the MAPK cascade model of Chi-Ying Huang and James Ferrell (1996). This earlier model focused on the steady-state effects of signaling, whereas more recently, it has been discovered that a signal's information content partly resides in its dynamics.
In their model, Anand Asthagiri and Douglas Lauffenburger concentrate on the role of negative feedback mechanisms in the generation of signal adaptation - a term referring to the reset of a signal to prestimulation levels. They assess how different modes of feedback affect the properties of MAPK signalling dynamics.
The complete original paper reference is cited below:
A Computational Study of Feedback Effects on Signal Dynamics in a Mitogen-Activated Protein Kinase (MAPK) Pathway Model, Anand R. Asthagiri and Douglas A. Lauffenburger, 2001, Biotechnol. Prog , 17, 227-239. (Full text and PDF versions are available to subscribers on the ACS Publications website. PubMed ID: 11312698
In CellML, models are thought of as connected networks of discrete components. These components may correspond to physiologically separated regions or chemically distinct objects, or may be useful modelling abstractions. This model has 71 components representing chemically distinct objects (41 chemical species and 30 reactions) and one component defined for modelling convenience which stores the universal variable time. Because this model has so many components, its CellML rendering would be complex. For an example of a CellML rendering of a reaction pathway see The Bhalla Iyengar EGF Pathway Model, 1999.